SDK1
Organism: Homo sapiens
Protein name: Protein sidekick-1

Ligands in cell-cell communication lists:
LGALS3 (Galectin-3): listed by NicheNet v1; predicted